Causal activity model. Organism: Danio rerio.

1. activity of grin2aa [PMID 40664506]
   is causally upstream of or within swimming behavior [PMID 40664506]

2. activity of grin2aa [PMID 40664506]
   is causally upstream of or within thigmotaxis [PMID 40664506]

3. activity of grin2ab [PMID 40664506]
   is causally upstream of or within swimming behavior [PMID 40664506]

4. activity of grin2ab [PMID 40664506]
   is causally upstream of or within thigmotaxis [PMID 40664506]

Gene products: grin2aa, grin2ab

Model: Swimming behavior enabled by grin2aa and grin2ab Drer